A compound

Properties
* Formula: C22H37NO5P
* Exact mass: 426.2409
* Mol weight: 426.51

Pathways
* Retrograde endocannabinoid signaling (map04723)

Classification
* Lipids > FA  Fatty acyls > FA08 Fatty amides > FA0802 N-acyl amines

Name of this compound: Phospho-anandamide
KEGG compound C19913

Cross-references
* PubChem: 135626379
* LIPIDMAPS: LMFA08020002
